RHEA:13349: jasmonate O-methyltransferase

Enzyme classification: EC 2.1.1.141, jasmonate O-methyltransferase
Equation: jasmonate + S-adenosyl-L-methionine = methyl (-)-jasmonate + S-adenosyl-L-homocysteine
Left side:
- jasmonate [jasmonate(1−)]: CHEBI:58431; formula C12H17O3, charge -1; SMILES CC/C=C\C[C@H]1C(=O)CC[C@@H]1CC(=O)[O-]
- S-adenosyl-L-methionine [S-adenosyl-L-methionine zwitterion]: CHEBI:59789; formula C15H23N6O5S, charge 1; SMILES C[S+](CC[C@H]([NH3+])C(=O)[O-])C[C@H]1O[C@@H](n2cnc3c(N)ncnc32)[C@H](O)[C@@H]1O
Right side:
- methyl (-)-jasmonate [(−)-methyl jasmonate]: CHEBI:15929; formula C13H20O3, charge 0; SMILES CC/C=C\C[C@H]1C(=O)CC[C@@H]1CC(=O)OC
- S-adenosyl-L-homocysteine [S-adenosyl-L-homocysteine zwitterion]: CHEBI:57856; formula C14H20N6O5S, charge 0; SMILES Nc1ncnc2c1ncn2[C@@H]1O[C@H](CSCC[C@H]([NH3+])C(=O)[O-])[C@@H](O)[C@H]1O
Reaction SMILES (left to right): CC/C=C\C[C@H]1C(=O)CC[C@@H]1CC(=O)[O-].C[S+](CC[C@H]([NH3+])C(=O)[O-])C[C@H]1O[C@@H](N2C=NC3=C2N=CN=C3N)[C@H](O)[C@@H]1O>>CC/C=C\C[C@H]1C(=O)CC[C@@H]1CC(=O)OC.NC1=NC=NC2=C1N=CN2[C@@H]1O[C@H](CSCC[C@H]([NH3+])C(=O)[O-])[C@@H](O)[C@H]1O
Status: approved, chemically balanced.
Gene Ontology function: GO:0030795 methyl jasmonate methylesterase activity
Cross-references: MetaCyc RXN-10768; KEGG R05759

Enzymes curated in Swiss-Prot (4 proteins, 3 organisms):
- Arabidopsis thaliana (Mouse-ear cress): JMT, Jasmonate O-methyltransferase (Q9AR07; experimental; PMID:11287667)
- Brassica rapa subsp. pekinensis (Chinese cabbage) (Brassica pekinensis): JMT, Jasmonate O-methyltransferase (Q9SBK6; by similarity)
- Theobroma cacao (Cacao) (Cocoa): TCM_034091, Probable jasmonic acid carboxyl methyltransferase 2 (A0A061FBW2; by similarity); TCM_034089, Probable jasmonic acid carboxyl methyltransferase 1 (A0A061FDP1; by similarity)

Literature: PMID:11287667
